salinomycin
organism not stated, Comparative Toxicogenomics Database, MeSH C010327

Salinomycin results in decreased activity of protein:
- SLC22A12 (PMID 39222901)
